Regulon: TrpR regulon
Species: Shewanella pealeana ATCC 700345
Database: RegPrecise 3
Biological process: Aromatic amino acid metabolism
Effector: Tryptophan
Regulator family: TrpR
Regulator locus tag: Spea_1063
Regulog: TrpR - Shewanellaceae
Regulator type: Transcription factor
Regulation mode: repressor
Size: 3 genes in 2 operons
Method: comparative genomics reconstruction; positions are relative to the first gene's start codon

Regulated operons:
Operon aroF-tyrA
  Site: TGTAATGGTGTACCGTTACA at -122 (score 6.4)
  aroF (Spea_1053): 2-keto-3-deoxy-D-arabino-heptulosonate-7-phosphate synthase (EC 2.5.1.54)
  tyrA (Spea_1054): Chorismate mutase I (EC 5.4.99.5) / Cyclohexadienyl dehydrogenase (EC 1.3.1.12)(EC 1.3.1.43)
Operon trpR
  Site: TGTAATGACGCACTAGTACG at -45 (score 5.4)
  trpR (Spea_1063): Trp operon repressor
